BioModels BIOMD0000000279: Komarova2005_PTHaction_OsteoclastOsteoblastCoupling

Organism: Chordata
Publication: PMID 15860557
Annotated as: GO:0046850, GO:0071107

This a model from the article:
Mathematical model of paracrine interactions between osteoclasts and osteoblasts predicts anabolic action of parathyroid hormone on bone.
Komarova SV. Endocrinology.2005 Aug;146(8):3589-95. 15860557,
Abstract:
To restore falling plasma calcium levels, PTH promotes calcium liberation from bone. PTH targets bone-forming cells, osteoblasts, to increase expression of the cytokine receptor activator of nuclear factor kappaB ligand (RANKL), which then stimulates osteoclastic bone resorption. Intriguingly, whereas continuous administration of PTH decreases bone mass, intermittent PTH has an anabolic effect on bone, which was proposed to arise from direct effects of PTH on osteoblastic bone formation. However, antiresorptive therapies impair the ability of PTH to increase bone mass, indicating a complex role for osteoclasts in the process. We developed a mathematical model that describes the actions of PTH at a single site of bone remodeling, where osteoclasts and osteoblasts are regulated by local autocrine and paracrine factors. It was assumed that PTH acts only to increase the production of RANKL by osteoblasts. As a result, PTH stimulated osteoclasts upon application, followed by compensatory osteoblast activation due to the coupling of osteoblasts to osteoclasts through local paracrine factors. Continuous PTH administration resulted in net bone loss, because bone resorption preceded bone formation at all times. In contrast, over a wide range of model parameters, short application of PTH resulted in a net increase in bone mass, because osteoclasts were rapidly removed upon PTH withdrawal, enabling osteoblasts to rebuild the bone. In excellent agreement with experimental findings, increase in the rate of osteoclast death abolished the anabolic effect of PTH on bone. This study presents an original concept for the regulation of bone remodeling by PTH, currently the only approved anabolic treatment for osteoporosis.
The model reproduces Figures 1B and 2A of the reference publication. To obtain the figures 1B, the parameter g21 needs changes. To obtain the figures 1A, the parameters g21, g12 and k2 need to changed. For details look at the curation tab.
The initial concentration of Osteoclasts (x1) is corrected to 1.06066 from 10.06066.
This model was taken from the CellML repository and automatically converted to SBML.
The original model was:
CellMLdetails
The original CellML model was created by:
Lloyd, Catherine, May
The University of Auckland
The Bioengineering Institute

Compartments: Compartment (size 1) BTO:0000140

Species
- Osteoclasts: symbol x1; initial 1.06066; BTO:0000968
- Osteoblasts: symbol x2; initial 212.132; BTO:0001593
- BoneMass: symbol z; initial 100

Rules and equations
- d(x1)/dt = alpha1 * x1^g11 * x2^g21 - beta1 * x1
- d(x2)/dt = alpha2 * x1^g12 * x2^g22 - beta2 * x2
- d(z)/dt = k2 * y2 - k1 * y1
- y1 = {x1 - x1_bar if x1 > x1_bar; otherwise 0}
- y2 = {x2 - x2_bar if x2 > x2_bar; otherwise 0}
- x1_bar = (beta1 / alpha1)^((1 - g22) / gamma) * (beta2 / alpha2)^(g21 / gamma)
- x2_bar = (beta1 / alpha1)^(g12 / gamma) * (beta2 / alpha2)^((1 - g11) / gamma)
- gamma = g12 * g21 - (1 - g11) * (1 - g22)

Parameters
alpha1 = 3; beta1 = 0.2; alpha2 = 4; beta2 = 0.02; k1 = 0.24; k2 = 0.0017; g11 = 0.5; g21 = -0.5; g12 = 1; g22 = 0